MNXR164855: reaction in the MetaNetX namespace

Reaction: acetyl-[PedN acyl-carrier protein] (MNXM1089657) + (4S,5R)-5-hydroxy-4-methyl-3-oxohexanoyl-[PedI polyketide synthase] (MNXM743981) + H2O (WATER) = a holo [PedD acyl-carrier protein] (MNXM1089797) + H(+) (MNXM1) + 3-hydroxy-3-[(2S,3R)-3-hydroxybutan-2-yl]pentanedioyl-[PedI polyketide synthase] (MNXM743982)
Mass and charge balanced.
EC numbers: 2.3.3.g

The same reaction in each source database:
- MetaCyc RXN-20494: (4S,5R)-5-hydroxy-4-methyl-3-oxohexanoyl-[PedI polyketide synthase] + acetyl-[PedN acyl-carrier protein] + H2O => 3-hydroxy-3-[(2S,3R)-3-hydroxybutan-2-yl]pentanedioyl-[PedI polyketide synthase] + a holo [PedD acyl-carrier protein] + H+
